MNXR164027: reaction in the MetaNetX namespace

Reaction: CMP + H(+) + a phosphatidylthreonine = L-threonine + a CDP-diacylglycerol
Mass and charge balanced.
EC numbers: 2.7.8.M5

The same reaction in each source database:
- MetaCyc RXN-18686: a CDP-diacylglycerol + L-threonine => a phosphatidylthreonine + CMP + H+
